Left side:
- tetradecanoate: CHEBI:30807; formula C14H27O2, charge -1; SMILES CCCCCCCCCCCCCC(=O)[O-]
- reduced [NADPH--hemoprotein reductase]: GENERIC:11964; reactive part FMNH2 (CHEBI:57618)
- O2 [dioxygen]: CHEBI:15379; formula O2, charge 0; SMILES O=O
Right side:
- 13-hydroxytetradecanoate: CHEBI:132031; formula C14H27O3, charge -1; SMILES CC(O)CCCCCCCCCCCC(=O)[O-]
- oxidized [NADPH--hemoprotein reductase]: GENERIC:11965; reactive part FMN (CHEBI:58210)
- H2O [water]: CHEBI:15377; formula H2O, charge 0; SMILES O
- H(+) [hydron]: CHEBI:15378; formula H, charge 1; SMILES [H+]
Reaction SMILES (left to right): CCCCCCCCCCCCCC(=O)[O-].CC1=C(C)C=C2C(=C1)NC1=C(NC(=O)NC1=O)N2C[C@H](O)[C@H](O)[C@H](O)COP(=O)([O-])[O-].O=O>>CC(O)CCCCCCCCCCCC(=O)[O-].CC1=C(C)C=C2C(=C1)/N=C1/C(=O)[N-]C(=O)N=C1N2C[C@H](O)[C@H](O)[C@H](O)COP(=O)([O-])[O-].[H]O[H].[H+]
Status: approved, chemically balanced.

Enzymes curated in Swiss-Prot (10 proteins, 10 organisms):
- Homo sapiens (Human): CYP2E1, Cytochrome P450 2E1 (P05181; physiological direction left-to-right; experimental; PMID:10553002)
- Bos taurus (Bovine): CYP2E1, Cytochrome P450 2E1 (O18963; physiological direction left-to-right; by similarity)
- Canis lupus familiaris (Dog) (Canis familiaris): CYP2E1, Cytochrome P450 2E1 (Q9MZY0; physiological direction left-to-right; by similarity)
- Macaca fascicularis (Crab-eating macaque) (Cynomolgus monkey): CYP2E1, Cytochrome P450 2E1 (P33266; physiological direction left-to-right; by similarity)
- Macaca mulatta (Rhesus macaque): CYP2E1, Cytochrome P450 2E1 (Q6GUQ4; physiological direction left-to-right; by similarity)
- Mesocricetus auratus (Golden hamster): CYP2E1, Cytochrome P450 2E1 (P51581; physiological direction left-to-right; by similarity)
- Mus musculus (Mouse): Cyp2e1, Cytochrome P450 2E1 (Q05421; physiological direction left-to-right; by similarity)
- Oryctolagus cuniculus (Rabbit): CYP2E1, Cytochrome P450 2E1 (P08682; physiological direction left-to-right; by similarity)
- Rattus norvegicus (Rat): Cyp2e1, Cytochrome P450 2E1 (P05182; physiological direction left-to-right; by similarity)
- Sus scrofa (Pig): CYP2E1, Cytochrome P450 2E1 (P79383; physiological direction left-to-right; by similarity)

Literature: PMID:10553002

These participants make up RHEA:50096: tetradecanoate + reduced [NADPH--hemoprotein reductase] + O2 = 13-hydroxytetradecanoate + oxidized [NADPH--hemoprotein reductase] + H2O + H(+)
